Organism: Halalkalibacterium halodurans (strain ATCC BAA-125 / DSM 18197 / FERM 7344 / JCM 9153 / C-125) (Bacillus halodurans)

Member: Phosphoenolpyruvate carboxykinase (ATP), gene pckA (BH3302), UniProt Q9K7Q7, EC 4.1.1.49
  oxaloacetate + ATP = phosphoenolpyruvate + ADP + CO2 [RHEA:18617]
  Cofactors: Mn(2+)
  Location: Cytoplasm
  Evidence for the pathway: by sequence model
Member: Glucose-6-phosphate isomerase, gene pgi (BH3343), UniProt Q9K7L8, EC 5.3.1.9
  alpha-D-glucose 6-phosphate = beta-D-fructose 6-phosphate [RHEA:11816]
  Location: Cytoplasm
  Function: Catalyzes the reversible isomerization of glucose-6-phosphate to fructose-6-phosphate.
  Evidence for the pathway: by sequence model
Member: Triosephosphate isomerase, gene tpiA (BH3558), UniProt Q9K715, EC 5.3.1.1
  D-glyceraldehyde 3-phosphate = dihydroxyacetone phosphate [RHEA:18585]
  Location: Cytoplasm
  Evidence for the pathway: by sequence model

Pathway: gluconeogenesis (carbohydrate biosynthesis) in Halalkalibacterium halodurans (strain ATCC BAA-125 / DSM 18197 / FERM 7344 / JCM 9153 / C-125) (Bacillus halodurans).
